ellagitannin acyl hydrolase
EC 3.1.1.124
Also called: ellagitannase; ellagitannin acyl esterase; EAH

Reactions in KEGG
  Punicalagin <=> Punicalin + Ellagic acid (R13523)
  Punicalagin + 2 H2O <=> Punicalin + Hexahydroxydiphenic acid (R13524)
  Hexahydroxydiphenic acid <=> Ellagic acid + 2 H2O (R13525)

Orthologs
  ellagitannin acyl hydrolase (EAH, K28319)
